D-phenylalanine:quinone oxidoreductase (deaminating)
KEGG reaction R01374

Equation:
D-Phenylalanine + H2O + Quinone <=> Phenylpyruvate + Ammonia + Hydroquinone

Compounds:
H2O (C00001, H2O)
Ammonia (C00014, NH3)
Phenylpyruvate (C00166, C9H8O3)
D-Phenylalanine (C02265, C9H11NO2)
Quinone (C15602)
Hydroquinone (C15603)

Substrate-product pairs:
Phenylpyruvate / D-Phenylalanine (RC00006)

Pathways:
Phenylalanine metabolism (map00360)
D-Amino acid metabolism (map00470)
Metabolic pathways (map01100)

Enzymes:
D-amino acid dehydrogenase (quinone) (EC 1.4.5.1)

Orthologs:
D-amino-acid dehydrogenase (dadA, K00285): E. coli dadA
